RPL7A: innate immunity interactions
Curated in InnateDB. Organism: Homo sapiens.

- EED physically associates with RPL7A (physical association). anti bait coimmunoprecipitation, epithelial cell, prostate gland, PMID 24457600
- RNF2 (RING1B) physically associates with RPL7A (physical association). anti bait coimmunoprecipitation, epithelial cell, prostate gland, PMID 24457600